FARSB: pathway-derived functional interactions
Reactome functional interaction network. Organism: Homo sapiens.

- FARSB is functionally linked, without direction, to [same complex] FARSA.